Organism: Shigella flexneri
EC: 2.3.1.243
Specific function: Catalyzes the transfer of myristate from myristoyl-acyl carrier protein (ACP) to Kdo(2)-(lauroyl)-lipid IV(A) to form Kdo(2)-lipid A. Can probably also catalyze the transfer of myristate to Kdo(2)-(palmitoleoyl)-lipid IV(A) to form the cold-adapted Kdo(2)-lipid A.
Domains: Lip_A_acyltrans (PF03279)

## Pathways
KDO(2)-lipid A biosynthesis; Lipopolysaccharide biosynthesis (map00540)

## Associated metabolites
Lipopolysaccharide

## Gene Ontology
Biological process: lipopolysaccharide biosynthetic process; Kdo2-lipid A biosynthetic process
Cellular component: integral to plasma membrane; Gram-negative-bacterium-type cell wall
Molecular function: myristoyltransferase activity

## References
PMID 11115111, PMID 11292750, PMID 12384590, PMID 11994481, PMID 18359815

Protein: Lipid A biosynthesis myristoyltransferase 2 (gene LPXM2, UniProt O06659, HMDBP13815); also called Kdo(2)-lauroyl-lipid IV(A) myristoyltransferase 2